Curated chemical-gene interactions, Comparative Toxicogenomics Database
Organism: Rattus norvegicus

The compound results in increased activity of protein:
- Cat, Crat, Dao, Uox (PMID 3625448)

The compound results in increased expression of protein:
- Lpl (PMID 4029807)

Compound: 4-(4'-chlorobenzyloxy)benzyl nicotinate (MeSH C042413)
